Module: Nicotine degradation, pyrrolidine pathway, nicotine => succinate semialdehyde
KEGG module M00811
Class: Pathway modules > Metabolism of cofactors and vitamins > Cofactor and vitamin metabolism

[Reaction steps]
1) (R,S)-Nicotine => N-Methylmyosmine. Nicotine + 2 Ferricytochrome c <=> N-Methylmyosmine + 2 Ferrocytochrome c + 2 H+ (R11175, EC 1.4.2.2, 1.5.3.-); catalysed by nicotine dehydrogenase (nox, nicA2, K20169).
2) N-Methylmyosmine => Pseudooxynicotine. N-Methylmyosmine + H2O <=> Pseudooxynicotine (R11176).
3) Pseudooxynicotine => 4-Oxo-1-(3-pyridyl)-1-butanone. Pseudooxynicotine + H2O + 2 Ferricytochrome c <=> 4-Oxo-1-(3-pyridyl)-1-butanone + Methylamine + 2 Ferrocytochrome c + 2 H+ (R10103, EC 1.4.2.3); catalysed by pseudooxynicotine dehydrogenase (pao, K20158).
4) 4-Oxo-1-(3-pyridyl)-1-butanone => 3-Succinoylpyridine. 4-Oxo-1-(3-pyridyl)-1-butanone + NADP+ + H2O <=> 3-Succinoylpyridine + NADPH + H+ (R10105, EC 1.2.1.83); catalysed by 3-succinoylsemialdehyde-pyridine dehydrogenase (sap, K19700).
  Alternative to steps 3-4: Pseudooxynicotine => 3-Succinoylpyridine. Pseudooxynicotine + H2O <=> 3-Succinoylpyridine + Methylamine (R11178); catalysed by nicotine oxidoreductase (nicA1, K20170).
5) 3-Succinoylpyridine => 6-Hydroxy-3-succinoylpyridine. 3-Succinoylpyridine + H2O + Acceptor <=> 6-Hydroxy-3-succinoylpyridine + Reduced acceptor (R11179, EC 1.5.99.-); catalysed by 3-succinoylpyridine monooxygenase subunit A (spmA, K20171), 3-succinoylpyridine monooxygenase subunit C (spmC, K20172).
6) 6-Hydroxy-3-succinoylpyridine => 2,5-Dihydroxypyridine + Succinate semialdehyde. 6-Hydroxy-3-succinoylpyridine + 2 NADH + 2 H+ + Oxygen <=> 2,5-Dihydroxypyridine + Succinate semialdehyde + 2 NAD+ + H2O (R09472, EC 1.14.13.163); catalysed by 6-hydroxy-3-succinoylpyridine 3-monooxygenase (hspA, K15359), 6-hydroxy-3-succinoylpyridine 3-monooxygenase (hspB, K18276).

[Required orthologs, block by block]
1) nicotine dehydrogenase (nox, nicA2, K20169)
2) nicotine oxidoreductase (nicA1, K20170) or [pseudooxynicotine dehydrogenase (pao, K20158), then 3-succinoylsemialdehyde-pyridine dehydrogenase (sap, K19700)]
3) complex of 3-succinoylpyridine monooxygenase subunit A (spmA, K20171) + optionally 3-succinoylpyridine monooxygenase subunit C (spmC, K20172)
4) 6-hydroxy-3-succinoylpyridine 3-monooxygenase (hspA, K15359) or 6-hydroxy-3-succinoylpyridine 3-monooxygenase (hspB, K18276)

[Logical definition]
K20169 (K20170,(K20158 K19700)) K20171-K20172 K15359,K18276

[Organisms with the complete set]
  5 genomes: Bacteria 5
  Including Pseudomonas putida S16, Pseudomonas monteilii SB3078, Pseudomonas monteilii SB3101, Pseudomonas mediterranea, Pseudomonas sp. JY-Q

[Pathways]
  Nicotinate and nicotinamide metabolism (map00760)
  Metabolic pathways (map01100)
  Microbial metabolism in diverse environments (map01120)

[References]
  Qiu J et al. Functional identification of two novel genes from Pseudomonas sp. strain HZN6 involved in the catabolism of nicotine. Appl Environ Microbiol 78:2154-60 (2012) doi:10.1128/AEM.07025-11
